Organism: Homo sapiens

Regulation collected from pathway and interaction resources:
- GNRHR (Gonadotropin-releasing hormone receptor) activates [this gene product] [SPIKE; PMID 17201186]
- E2F1 (Transcription factor E2F1) induces transcription of [this gene product] [ExTRI, NTNU.Curated, RegNetwork, TRED, DoRothEA confidence D; PMID 22086850]
- hsa-miR-29b targets the mRNA of [this gene product] [miRTarBase; PMID 21305051]
- hsa-miR-29c targets the mRNA of [this gene product] [miRTarBase; PMID 21305051]

Intercellular roles and location: adhesion, cell adhesion, cell surface enzyme, cell surface peptidase, ecm, ecm regulator, extracellular, intracellular, plasma membrane, plasma membrane transmembrane, receptor, transmembrane, transmembrane predicted

Target: MMP15
Identifier: P51511
Protein name: Matrix metalloproteinase-15